# TAX1BP1
Type: protein
Organism: Homo sapiens
Identifier: Q86VP1
Protein name: Tax1-binding protein 1

Curated causal relations that act on it:
CHUK (Inhibitor of nuclear factor kappa-B kinase subunit alpha) up-regulates the activity of TAX1BP1 by phosphorylation at Ser666 (RPPVRVPsWGLEDNV), Ser593 (NYKELKRsLENPAER).
  Evidence (PMID 21765415; Mus musculus, MEF cell; The effect has been demonstrated using Q86VP1-2): Here we demonstrate that tax1bp1 was inducibly phosphorylated on ser593 and ser624 in response to proinflammatory stimuli. The kinase ikkalpha, but not ikkbeta, was required for phosphorylation of tax1bp1 and directly phosphorylated tax1bp1 in response to stimulation with tumor necrosis factor (tnf) or interleukin 1 (il-1).
  Evidence (PMID 21765415; Mus musculus, MEF cell; The effect has been demonstrated using Q86VP1-2): Here we demonstrate that tax1bp1 was inducibly phosphorylated on ser593 and ser624 in response to proinflammatory stimuli. The kinase ikkalpha, But not ikkbeta, was required for phosphorylation of tax1bp1 and directly phosphorylated tax1bp1 in response to stimulation with tumor necrosis factor (tnf) or interleukin 1 (il-1).

TNIP1 (TNFAIP3-interacting protein 1) up-regulates the activity of TAX1BP1 by relocalization.
  Evidence (PMID 21885437): ABIN1 interacted with the A20 regulatory molecule TAX1BP1 and was essential for the recruitment of TAX1BP1 and A20 to the noncanonical IkappaB kinases TBK1 and IKKi in response to poly(I:C) transfection. ABIN1 and TAX1BP1 together disrupted the interactions between the E3 ubiquitin ligase TRAF3 and TBK1/IKKi to attenuate lysine 63-linked polyubiquitination of TBK1/IKKi.